RHEA:72519: phenazine-1,6-dicarboxylate + NADH + O2 + 2 H(+) = 6-hydroxyphenazine-1-carboxylate + CO2 + NAD(+) + H2O

Left side:
- phenazine-1,6-dicarboxylate: CHEBI:131980; formula C14H6N2O4, charge -2; SMILES O=C([O-])c1cccc2nc3c(C(=O)[O-])cccc3nc12
- NADH [NADH(2−)]: CHEBI:57945; formula C21H27N7O14P2, charge -2; SMILES NC(=O)C1=CN([C@@H]2O[C@H](COP(=O)([O-])OP(=O)([O-])OC[C@H]3O[C@@H](n4cnc5c(N)ncnc54)[C@H](O)[C@@H]3O)[C@@H](O)[C@H]2O)C=CC1
- O2 [dioxygen]: CHEBI:15379; formula O2, charge 0; SMILES O=O
- 2 x H(+) [hydron]: CHEBI:15378; formula H, charge 1; SMILES [H+]
Right side:
- 6-hydroxyphenazine-1-carboxylate: CHEBI:192496; formula C13H7N2O3, charge -1; SMILES O=C([O-])c1cccc2nc3c(O)cccc3nc12
- CO2 [carbon dioxide]: CHEBI:16526; formula CO2, charge 0; SMILES O=C=O
- NAD(+) [NAD(1−)]: CHEBI:57540; formula C21H26N7O14P2, charge -1; SMILES NC(=O)c1ccc[n+]([C@@H]2O[C@H](COP(=O)([O-])OP(=O)([O-])OC[C@H]3O[C@@H](n4cnc5c(N)ncnc54)[C@H](O)[C@@H]3O)[C@@H](O)[C@H]2O)c1
- H2O [water]: CHEBI:15377; formula H2O, charge 0; SMILES O
Reaction SMILES (left to right): O=C([O-])C1=CC=CC2=C1/N=C1/C=CC=C(C(=O)[O-])/C1=N/2.NC(=O)C1=CN([C@@H]2O[C@H](COP(=O)([O-])OP(=O)([O-])OC[C@H]3O[C@@H](N4C=NC5=C4N=CN=C5N)[C@H](O)[C@@H]3O)[C@@H](O)[C@H]2O)C=CC1.O=O.[H+].[H+]>>O=C([O-])C1=C2N=C3C=CC=C(O)C3=NC2=CC=C1.O=C=O.NC(=O)C1=CC=C[N+]([C@@H]2O[C@H](COP(=O)([O-])OP(=O)([O-])OC[C@H]3O[C@@H](N4C=NC5=C4N=CN=C5N)[C@H](O)[C@@H]3O)[C@@H](O)[C@H]2O)=C1.[H]O[H]
Status: approved, chemically balanced.

Enzymes curated in Swiss-Prot (1 proteins, 1 organisms):
- Lysobacter antibioticus: phzS, Phenazine 1,6-dicarboxylic acid hydroxylase PhzS (A0A172J1S0; physiological direction left-to-right; experimental; PMID:27145204)

Literature: PMID:27145204
